Organism: Homo sapiens

Subunits:
Rho GTPase-activating protein 10 (ARHGAP10, UniProt A1A4S6). GTPase activator for the small GTPases RhoA and Cdc42 by converting them to an inactive GDP-bound state. Essential for PTKB2 regulation of cytoskeletal organization via Rho family GTPases. Inhibits PAK2 proteolytic fragment PAK-2p34 kinase activity and changes its localization from the nucleus to the perinuclear region. Stabilizes PAK-2p34 thereby increasing stimulation of cell death (By similarity).
Catenin alpha-1 (CTNNA1, UniProt P35221). Associates with the cytoplasmic domain of a variety of cadherins. The association of catenins to cadherins produces a complex which is linked to the actin filament network, and which seems to be of primary importance for cadherins cell-adhesion properties. Can associate with both E- and N-cadherins. Originally believed to be a stable component of E-cadherin/catenin adhesion complexes and to mediate the linkage of cadherins to the actin cytoskeleton at adherens junctions. In contrast, cortical actin was found to be much more dynamic than E-cadherin/catenin complexes and CTNNA1 was shown not to bind to F-actin when assembled in the complex suggesting a different linkage between actin and adherens junctions components. The homodimeric form may regulate actin filament assembly and inhibit actin branching by competing with the Arp2/3 complex for binding to actin filaments. May play a crucial role in cell differentiation.

Enzyme or complex: Cell-cell junction complex (ARHGAP10-CTNNA1)